Relations of Homo sapiens HDHD2 in Comparative Toxicogenomics Database, through Pathway Commons
Pathway Commons computed the links between genes from records about chemicals. Many just mean that two genes share a chemical or a treatment in the cited papers.

HDHD2 has its expression controlled by NOG [PMID 27188386].
HDHD2 is affected by 5-aza-2'-deoxycytidine [PMID 18559491]; CGP 52608 [PMID 28238834]; Lactic Acid [PMID 30851411]; aflatoxin B1 [PMID 27153756]; all-trans-retinoic acid [PMID 23724009, 33167477]; benzo[a]pyrene [PMID 27901495, 33278487]; bisphenol F [PMID 34186270]; cadmium atom [PMID 35301059]; cadmium dichloride [PMID 24527689]; copper(II) sulfate [PMID 19549813]; cyclosporin A [PMID 25562108]; dicrotophos [PMID 28302478]; dorsomorphin [PMID 27188386]; nickel atom [PMID 23195993]; phenylmercury acetate [PMID 26272509, 27188386]; urethane [PMID 28818685]; valproic acid [PMID 23179753, 24935251, 25979313, 26272509, 27188386].
HDHD2 is in a complex with RORA.